D-xylulose (Homo sapiens): relations recorded in Recon X
The pairs below are inferred automatically from reactions and complexes. Any citations are for those, not for the pair itself.

D-xylulose is produced from xylitol [PMID 2691249, 3365415, 6821187, 8487505, 12962626].
D-xylulose is used to produce D-Xylulose 1-phosphate [PMID 2996495, 6284103, 6298387]; D-xylulose 5-phosphate(2-) [PMID 23179721]; xylitol [PMID 6821187].